UMP Synthase Deficiency (Orotic Aciduria)
Source: PathBank, through Pathway Commons. Organism: Homo sapiens.
Genes (24): AK3, CAD, CANT1, CDA, CMPK1, CMPK2, CTPS1, DCTD, DHODH, DPYD, DPYS, DUT, GDA, ITPA, NME6, NT5C2, RRM2, RRM2B, TK1, TYMP, TYMS, UCKL1, UPB1, UPP2
Small molecules (48): (6R)-5,10-methylenetetrahydrofolate(2-); (S)-dihydroorotic acid; 1,4-benzoquinone; 2'-deoxycytidine; 2'-deoxycytosine 5'-monophosphate; 2'-deoxyuridine; 2-deoxy-D-ribofuranose 1-phosphate; 3-aminoisobutyric acid; 3-ureidoisobutyric acid; 5,6-dihydrothymine; 5,6-dihydrouracil; 5-O-phosphono-alpha-D-ribofuranosyl diphosphate; ADP; ATP; CDP; CTP; L-glutamine; N-carbamoyl-L-aspartic acid; N-carbamoyl-beta-alanine; UDP; UTP; alpha-D-ribose 1-phosphate; ammonia; beta-alanine; carbamoyl phosphate; cytidine; cytidine 5'-monophosphate; dCDP; dCTP; dTDP; dTMP; dTTP; dUDP; dUMP; dUTP; dihydrofolic acid; hydrogencarbonate; hydroquinone; orotic acid; orotidine 5'-phosphate; phosphate(3-); thioredoxin; thioredoxin disulfide; thymidine; thymine; uracil; uridine; uridine 5'-monophosphate
The pairs below are inferred automatically from reactions and complexes. Any citations are for those, not for the pair itself.

Binary relations derived from the pathway's reactions:
AK3 catalyses a step that precedes the step catalysed by CANT1, CTPS1, ITPA, NME6.
CAD catalyses a step that precedes the step catalysed by DHODH [PMID 165196, 2565865, 6105839, 8619816, 9693067, 10727948 and 2 more].
CANT1 catalyses a step that precedes the step catalysed by CMPK2, NT5C2, RRM2, RRM2B, TYMS.
CDA catalyses a step that precedes the step catalysed by TK1 [PMID 7923172, 8001985, 8422236, 9342341, 12535661, 14744791 and 2 more]; TYMP [PMID 7284378, 7923172].
CMPK1 catalyses a step that precedes the step catalysed by AK3; NME6 [PMID 10462544, 11912132]; RRM2B [PMID 6997299, 8483833, 10462544, 11912132]; RRM2 [PMID 10462544, 11912132, 14729598, 16376858].
CMPK2 catalyses a step that precedes the step catalysed by AK3, NME6, NT5C2, RRM2B; RRM2 [PMID 16376858].
CTPS1 catalyses a step that precedes the step catalysed by CANT1 [PMID 16179339]; NME6.
DCTD catalyses a step that precedes the step catalysed by TYMS [PMID 2243092, 2656695, 7642519, 7685356, 8448179, 11278511 and 1 more].
DPYD catalyses a step that precedes the step catalysed by DPYS [PMID 1512248, 8083224, 8221682, 8973361, 9718352, 14705962].
DPYS catalyses a step that precedes the step catalysed by UPB1 [PMID 9718352, 10989446, 11508704, 15385443].
DUT catalyses a step that precedes the step catalysed by TYMS [PMID 2656695, 8631816].
GDA catalyses a step that precedes the step catalysed by UCKL1, UPP2.
ITPA catalyses a step that precedes the step catalysed by CMPK1, CMPK2; NT5C2 [PMID 1383219, 2159925, 2549385, 2848805, 11133996, 11278832 and 8 more].
NME6 catalyses a step that precedes the step catalysed by AK3, CANT1, CMPK2, RRM2B, TYMS; CTPS1 [PMID 16179339]; ITPA [PMID 7050910, 10727395, 11278832]; RRM2 [PMID 14729598, 16376858].
NT5C2 catalyses a step that precedes the step catalysed by CDA, GDA, TYMP, UPP2.
RRM2 catalyses a step that precedes the step catalysed by NME6 [PMID 14729598, 16376858]; TYMS.
RRM2B catalyses a step that precedes the step catalysed by NME6, TYMS.
TK1 catalyses a step that precedes the step catalysed by TYMS [PMID 2243092, 2656695, 9342341, 12535661, 14967037, 15611477].
TYMP catalyses a step that precedes the step catalysed by DPYD [PMID 718961, 1512248, 1590793, 7028324, 7284378, 8221682 and 2 more].
TYMS catalyses a step that precedes the step catalysed by NME6, NT5C2.
UCKL1 catalyses a step that precedes the step catalysed by CMPK1 [PMID 11912132]; CMPK2, DCTD.
UPP2 catalyses a step that precedes the step catalysed by DPYD [PMID 1512248, 6087295, 7488099, 8083224, 8221682, 9305963 and 5 more].
(6R)-5,10-methylenetetrahydrofolate(2-) is consumed under control of TYMS [PMID 2243092, 14967037].
2'-deoxycytidine is consumed under control of CDA [PMID 7923172, 8001985, 8422236, 14744791, 15087440, 15689149]; UCKL1.
UTP is consumed under control of CANT1, CTPS1, ITPA, NME6.
Each of N-carbamoyl-L-aspartic acid, carbamoyl phosphate, L-glutamine is consumed under control of CAD.
5,6-dihydrouracil is consumed under control of DPYS [PMID 8973361, 9718352].
2'-deoxycytosine 5'-monophosphate is consumed under control of CMPK2, DCTD, NT5C2.
2'-deoxyuridine is consumed under control of TK1 [PMID 9342341, 12535661, 15611477]; TYMP [PMID 7284378].
Each of 1,4-benzoquinone, (S)-dihydroorotic acid is consumed under control of DHODH.
uridine 5'-monophosphate is consumed under control of CMPK1, CMPK2, NT5C2.
Each of 3-ureidoisobutyric acid, N-carbamoyl-beta-alanine is consumed under control of UPB1.
uridine is consumed under control of UCKL1 [PMID 195585, 11306702, 12199906, 14609716, 15130468]; UPP2 [PMID 7488099, 11278417, 12084455, 12849978, 19291308].
ADP is consumed under control of AK3 [PMID 11485571]; NME6.
dTMP is consumed under control of NT5C2, TYMS.
CDP is consumed under control of CANT1, CMPK2, NME6, RRM2, RRM2B.
cytidine 5'-monophosphate is consumed under control of CMPK2, NT5C2.
hydrogencarbonate is consumed under control of CAD [PMID 19472, 4684686, 8619816].
cytidine is consumed under control of GDA.
Each of uracil, thymine is consumed under control of DPYD [PMID 1512248, 8083224, 8221682, 14705962].
Each of dUMP, dUDP is consumed under control of TYMS.
dUTP is consumed under control of DUT [PMID 8631816, 9070952, 12799180]; NME6.
UDP is consumed under control of AK3, CANT1, NME6, RRM2, RRM2B.
Each of CTP, dTTP is consumed under control of CANT1, NME6.
thymidine is consumed under control of TK1 [PMID 1063125, 2026611, 3335503, 3372530, 8340387, 15733844]; TYMP [PMID 718961, 1590793, 7028324, 7284378, 9693094, 11103787].
dTDP is consumed under control of CANT1, NME6, TYMS.
thioredoxin disulfide is consumed under control of RRM2B [PMID 6997299, 8483833]; RRM2.
phosphate(3-) is consumed under control of TYMP, UPP2.
5,6-dihydrothymine is consumed under control of DPYS [PMID 9718352].
dCDP is consumed under control of NME6.
(6R)-5,10-methylenetetrahydrofolate(2-) is used to produce dTMP, dihydrofolic acid.
2'-deoxycytidine is used to produce 2'-deoxycytosine 5'-monophosphate, ammonia; 2'-deoxyuridine [PMID 7923172, 8001985, 8422236, 14744791, 15087440, 15689149].
UTP is used to produce ATP, CTP, UDP, dCTP, uridine 5'-monophosphate.
orotidine 5'-phosphate is used to produce 5-O-phosphono-alpha-D-ribofuranosyl diphosphate, orotic acid, uridine 5'-monophosphate.
N-carbamoyl-L-aspartic acid is used to produce (S)-dihydroorotic acid.
5,6-dihydrouracil is used to produce N-carbamoyl-beta-alanine.
2'-deoxycytosine 5'-monophosphate is used to produce 2'-deoxycytidine, ammonia, dCDP, dUMP.
2'-deoxyuridine is used to produce uracil [PMID 1590793, 6087295, 7284378, 7488099, 9305963, 11278417 and 3 more]; 2-deoxy-D-ribofuranose 1-phosphate, dUMP.
Each of 1,4-benzoquinone, (S)-dihydroorotic acid is used to produce hydroquinone, orotic acid.
uridine 5'-monophosphate is used to produce UDP, uridine.
3-ureidoisobutyric acid is used to produce 3-aminoisobutyric acid, ammonia.
uridine is used to produce alpha-D-ribose 1-phosphate, uridine 5'-monophosphate; uracil [PMID 7488099, 11278417, 12084455, 12849978, 19291308].
Each of orotic acid, 5-O-phosphono-alpha-D-ribofuranosyl diphosphate is used to produce orotidine 5'-phosphate.
ADP is used to produce ATP, UTP, dUDP.
dTMP is used to produce dTDP, thymidine.
CDP is used to produce ATP, CTP, cytidine 5'-monophosphate, dCDP, thioredoxin.
cytidine 5'-monophosphate is used to produce CDP, cytidine.
Each of hydrogencarbonate, L-glutamine is used to produce carbamoyl phosphate.
cytidine is used to produce ammonia; uridine [PMID 7923172, 8001985, 8422236, 14744791, 15087440, 15689149].
uracil is used to produce 5,6-dihydrouracil [PMID 1260500, 1512248, 8083224, 8221682].
dUMP is used to produce dTMP, dUDP, dihydrofolic acid.
dUTP is used to produce ATP, dUDP, dUMP.
UDP is used to produce UTP, dUDP, uridine 5'-monophosphate.
carbamoyl phosphate is used to produce N-carbamoyl-L-aspartic acid.
CTP is used to produce ATP, CDP.
thymidine is used to produce 2-deoxy-D-ribofuranose 1-phosphate, dTMP; thymine [PMID 718961, 1590793, 7028324, 7284378, 9693094, 14725767].
thymine is used to produce 5,6-dihydrothymine [PMID 1260500, 1512248, 8083224, 8221682, 8615641].
dTDP is used to produce ATP, dTMP, dTTP.
dTTP is used to produce ATP, dTDP.
thioredoxin disulfide is used to produce dCDP, thioredoxin.
N-carbamoyl-beta-alanine is used to produce ammonia, beta-alanine.
phosphate(3-) is used to produce 2-deoxy-D-ribofuranose 1-phosphate, alpha-D-ribose 1-phosphate, thymine, uracil.
5,6-dihydrothymine is used to produce 3-ureidoisobutyric acid.
dCDP is used to produce dCTP.
dUDP is used to produce ATP, dUMP.
AK3 controls production of UTP.
CAD controls production of (S)-dihydroorotic acid, N-carbamoyl-L-aspartic acid, carbamoyl phosphate.
CANT1 controls production of CDP, UDP, cytidine 5'-monophosphate, dTDP, dTMP, uridine 5'-monophosphate.
CDA controls production of ammonia; 2'-deoxyuridine [PMID 7923172, 8001985, 8422236, 14744791, 15087440, 15689149].
CMPK1 controls production of UDP.
CMPK2 controls production of CDP, UDP, cytidine 5'-monophosphate, dCDP.
CTPS1 controls production of CTP, dCTP.
DCTD controls production of ammonia, dUMP.
DHODH controls production of hydroquinone, orotic acid.
DPYD controls production of 5,6-dihydrothymine, 5,6-dihydrouracil [PMID 1512248, 8083224, 8221682, 14705962].
DPYS controls production of 3-ureidoisobutyric acid, N-carbamoyl-beta-alanine.
DUT controls production of dUMP.
GDA controls production of ammonia, uridine.
ITPA controls production of uridine 5'-monophosphate.
NME6 controls production of ATP, CDP, CTP, UDP, UTP, dCTP, dTDP, dTTP, dUDP.
NT5C2 controls production of 2'-deoxycytidine, cytidine, thymidine, uridine.
Each of RRM2, RRM2B controls production of dCDP, dUDP, thioredoxin.
TK1 controls production of dTMP, dUMP.
TYMP controls production of uracil [PMID 7284378]; thymine [PMID 718961, 1590793, 7028324, 7284378, 9693094, 11103787]; 2-deoxy-D-ribofuranose 1-phosphate.
TYMS controls production of dTDP, dTMP, dUDP, dUMP, dihydrofolic acid.
UCKL1 controls production of 2'-deoxycytosine 5'-monophosphate, uridine 5'-monophosphate.
UPB1 controls production of 3-aminoisobutyric acid, ammonia, beta-alanine.
UPP2 controls production of alpha-D-ribose 1-phosphate; uracil [PMID 6087295, 7488099, 9305963, 11278417, 12084455, 12849978 and 1 more].
(6R)-5,10-methylenetetrahydrofolate(2-) reacts with dUMP.
UTP reacts with ADP.
Each of 2'-deoxyuridine, uridine, thymidine reacts with phosphate(3-).
1,4-benzoquinone reacts with (S)-dihydroorotic acid.
orotic acid reacts with 5-O-phosphono-alpha-D-ribofuranosyl diphosphate.
ADP reacts with CDP, CTP, UDP, dTDP, dTTP, dUDP; dUTP [PMID 7050910, 9099850].
CDP reacts with thioredoxin disulfide.
hydrogencarbonate reacts with L-glutamine.
Found in complexes with one another: RRM2, RRM2B.